PKC and HIF-1 and the Effect of Traditional Chinese Medicinal Compounds on Cerebral Ischemia-Reperfusion Injury
The Role of PKC and HIF-1 and the Effect of Traditional Chinese Medicinal Compounds on Cerebral Ischemia-Reperfusion Injury. Zheyu Fang, et al. Evid Based Complement Alternat Med. 2022;2022:1835898. PMC8898791, F2

PKC signaling pathway.
